A model depicting the mechanisms for the induction of human ovarian cancer cell cycle arrest and apoptosis by hCaMKIINBeta-mediated inhibition of CaMKII
Endogenous Human CaMKII Inhibitory Protein Suppresses Tumor Growth by Inducing Cell Cycle Arrest and Apoptosis through Down-regulation of the Phosphatidylinositide 3-Kinase/Akt/HDM2 Pathway. Shenglin Ma, et al. J Biol Chem. 2009 Sep 11;284(37):24773-24782. PMC2757181, F7

A model depicting the mechanisms for the induction of human ovarian cancer cell cycle arrest and apoptosis by hCaMKIINβ-mediated inhibition of CaMKII. Inhibition of CaMKII by hCaMKIINβ inactivates PI3K/Akt, which de-regulates the HDM2 expression, leading to the stabilization of p53 protein. p53 then regulates the transcription of target genes, such as p21, resulting in the cell cycle interference. On the other hand, p53-dependent induction of Bax and direct inhibition of Bcl-2, as well as p53-independent signals, promote the cellular apoptosis.
